glycolamide
Mus musculus, Comparative Toxicogenomics Database, MeSH C053956

Interactions in context:
- SLC14A1 protein affects the transport of glycolamide (PMID 17506977)
